One subsystem of iECSP_1301, a genome-scale metabolic model of Escherichia coli O157:H7 str. TW14359: 324 reactions and 239 genes (part 1 of 2).

- 1,2-Diacyl-sn-glycerol (didodecanoyl, n-C12:0) [periplasm] -> 1,2-Diacyl-sn-glycerol (didodecanoyl, n-C12:0) [cytosol]. 1,2 diacylglycerol transport via flipping (periplasm to cytoplasm, n-C12:0), no gene assigned.
- 1,2-Diacyl-sn-glycerol (ditetradecanoyl, n-C14:0) [periplasm] -> 1,2-Diacyl-sn-glycerol (ditetradecanoyl, n-C14:0) [cytosol]. 1,2 diacylglycerol transport via flipping (periplasm to cytoplasm, n-C14:0), no gene assigned.
- 1,2-Diacyl-sn-glycerol (ditetradec-7-enoyl, n-C14:1) [periplasm] -> 1,2-Diacyl-sn-glycerol (ditetradec-7-enoyl, n-C14:1) [cytosol]. 1,2 diacylglycerol transport via flipping (periplasm to cytoplasm, n-C14:1), no gene assigned.
- 1,2-Diacyl-sn-glycerol (dihexadecanoyl, n-C16:0) [periplasm] -> 1,2-Diacyl-sn-glycerol (dihexadecanoyl, n-C16:0) [cytosol]. 1,2 diacylglycerol transport via flipping (periplasm to cytoplasm, n-C16:0), no gene assigned.
- 1,2-Diacyl-sn-glycerol (dihexadec-9-enoyl, n-C16:1) [periplasm] -> 1,2-Diacyl-sn-glycerol (dihexadec-9-enoyl, n-C16:1) [cytosol]. 1,2 diacylglycerol transport via flipping (periplasm to cytoplasm, n-C16:1), no gene assigned.
- 1,2-Diacyl-sn-glycerol (dioctadecanoyl, n-C18:0) [periplasm] -> 1,2-Diacyl-sn-glycerol (dioctadecanoyl, n-C18:0) [cytosol]. 1,2 diacylglycerol transport via flipping (periplasm to cytoplasm, n-C18:0), no gene assigned.
- 1,2-Diacyl-sn-glycerol (dioctadec-11-enoyl, n-C18:1) [periplasm] -> 1,2-Diacyl-sn-glycerol (dioctadec-11-enoyl, n-C18:1) [cytosol]. 1,2 diacylglycerol transport via flipping (periplasm to cytoplasm, n-C18:1), no gene assigned.
- (R)-Propane-1,2-diol [periplasm] <-> (R)-Propane-1,2-diol [cytosol]. (R)-Propane-1,2-diol facilitated transport (periplasm), no gene assigned.
- (S)-Propane-1,2-diol [periplasm] <-> (S)-Propane-1,2-diol [cytosol]. (S)-Propane-1,2-diol facilitated transport (periplasm), no gene assigned.
- 1,4-alpha-D-glucan [periplasm] + ATP [cytosol] + H2O [cytosol] -> 1,4-alpha-D-glucan [cytosol] + ADP [cytosol] + H+ [cytosol] + Phosphate [cytosol]. 1,4-alpha-D-glucan transport via ABC system (periplasm), encoded by malE [ECSP_5112] and malF [ECSP_5111] and malG [ECSP_5110] and malK [ECSP_5113].
- 2,3-diaminopropionate [periplasm] + H+ [periplasm] -> 2,3-diaminopropionate [cytosol] + H+ [cytosol]. 2,3-diaminopropionate transport in via proton symport, no gene assigned.
- 2-dodecanoyl-sn-glycerol 3-phosphate [periplasm] -> 2-dodecanoyl-sn-glycerol 3-phosphate [cytosol]. 2-Acyl-sn-glycero-3-phosphatidate (n-C12:0) transporter via facilitated diffusion (periplasm), encoded by ygeD [ECSP_3788].
- 2-tetradecanoyl-sn-glycerol 3-phosphate [periplasm] -> 2-tetradecanoyl-sn-glycerol 3-phosphate [cytosol]. 2-Acyl-sn-glycero-3-phosphatidate (n-C14:0) transporter via facilitated diffusion (periplasm), encoded by ygeD [ECSP_3788].
- 2-tetradec-7-enoyl-sn-glycerol 3-phosphate [periplasm] -> 2-tetradec-7-enoyl-sn-glycerol 3-phosphate [cytosol]. 2-Acyl-sn-glycero-3-phosphatidate (n-C14:1) transporter via facilitated diffusion (periplasm), encoded by ygeD [ECSP_3788].
- 2-hexadecanoyl-sn-glycerol 3-phosphate [periplasm] -> 2-hexadecanoyl-sn-glycerol 3-phosphate [cytosol]. 2-Acyl-sn-glycero-3-phosphatidate (n-C16:0) transporter via facilitated diffusion (periplasm), encoded by ygeD [ECSP_3788].
- 2-hexadec-9-enoyl-sn-glycerol 3-phosphate [periplasm] -> 2-hexadec-9-enoyl-sn-glycerol 3-phosphate [cytosol]. 2-Acyl-sn-glycero-3-phosphatidate (n-C16:1) transporter via facilitated diffusion (periplasm), encoded by ygeD [ECSP_3788].
- 2-octadecanoyl-sn-glycerol 3-phosphate [periplasm] -> 2-octadecanoyl-sn-glycerol 3-phosphate [cytosol]. 2-Acyl-sn-glycero-3-phosphatidate (n-C18:0) transporter via facilitated diffusion (periplasm), encoded by ygeD [ECSP_3788].
- 2-octadec-11-enoyl-sn-glycerol 3-phosphate [periplasm] -> 2-octadec-11-enoyl-sn-glycerol 3-phosphate [cytosol]. 2-Acyl-sn-glycero-3-phosphatidate (n-C18:1) transporter via facilitated diffusion (periplasm), encoded by ygeD [ECSP_3788].
- 2-Acyl-sn-glycero-3-phosphoethanolamine (n-C12:0) [periplasm] -> 2-Acyl-sn-glycero-3-phosphoethanolamine (n-C12:0) [cytosol]. 2-Acyl-sn-glycero-3-phosphoethanolamine (n-C12:0) transporter via facilitated diffusion (periplasm), encoded by ygeD [ECSP_3788].
- 2-Acyl-sn-glycero-3-phosphoethanolamine (n-C14:0) [periplasm] -> 2-Acyl-sn-glycero-3-phosphoethanolamine (n-C14:0) [cytosol]. 2-Acyl-sn-glycero-3-phosphoethanolamine (n-C14:0) transporter via facilitated diffusion (periplasm), encoded by ygeD [ECSP_3788].
- 2-Acyl-sn-glycero-3-phosphoethanolamine (n-C14:1) [periplasm] -> 2-Acyl-sn-glycero-3-phosphoethanolamine (n-C14:1) [cytosol]. 2-Acyl-sn-glycero-3-phosphoethanolamine (n-C14:1) transporter via facilitated diffusion (periplasm), encoded by ygeD [ECSP_3788].
- 2-Acyl-sn-glycero-3-phosphoethanolamine (n-C16:0) [periplasm] -> 2-Acyl-sn-glycero-3-phosphoethanolamine (n-C16:0) [cytosol]. 2-Acyl-sn-glycero-3-phosphoethanolamine (n-C16:0) transporter via facilitated diffusion (periplasm), encoded by ygeD [ECSP_3788].
- 2-Acyl-sn-glycero-3-phosphoethanolamine (n-C16:1) [periplasm] -> 2-Acyl-sn-glycero-3-phosphoethanolamine (n-C16:1) [cytosol]. 2-Acyl-sn-glycero-3-phosphoethanolamine (n-C16:1) transporter via facilitated diffusion (periplasm), encoded by ygeD [ECSP_3788].
- 2-Acyl-sn-glycero-3-phosphoethanolamine (n-C18:0) [periplasm] -> 2-Acyl-sn-glycero-3-phosphoethanolamine (n-C18:0) [cytosol]. 2-Acyl-sn-glycero-3-phosphoethanolamine (n-C18:0) transporter via facilitated diffusion (periplasm), encoded by ygeD [ECSP_3788].
- 2-Acyl-sn-glycero-3-phosphoethanolamine (n-C18:1) [periplasm] -> 2-Acyl-sn-glycero-3-phosphoethanolamine (n-C18:1) [cytosol]. 2-Acyl-sn-glycero-3-phosphoethanolamine (n-C18:1) transporter via facilitated diffusion (periplasm), encoded by ygeD [ECSP_3788].
- 2-Acyl-sn-glycero-3-phosphoglycerol (n-C12:0) [periplasm] -> 2-Acyl-sn-glycero-3-phosphoglycerol (n-C12:0) [cytosol]. 2-Acyl-sn-glycero-3-phosphoglycerol (n-C12:0) transporter via facilitated diffusion (periplasm), encoded by ygeD [ECSP_3788].
- 2-Acyl-sn-glycero-3-phosphoglycerol (n-C14:0) [periplasm] -> 2-Acyl-sn-glycero-3-phosphoglycerol (n-C14:0) [cytosol]. 2-Acyl-sn-glycero-3-phosphoglycerol (n-C14:0) transporter via facilitated diffusion (periplasm), encoded by ygeD [ECSP_3788].
- 2-Acyl-sn-glycero-3-phosphoglycerol (n-C14:1) [periplasm] -> 2-Acyl-sn-glycero-3-phosphoglycerol (n-C14:1) [cytosol]. 2-Acyl-sn-glycero-3-phosphoglycerol (n-C14:1) transporter via facilitated diffusion (periplasm), encoded by ygeD [ECSP_3788].
- 2-Acyl-sn-glycero-3-phosphoglycerol (n-C16:0) [periplasm] -> 2-Acyl-sn-glycero-3-phosphoglycerol (n-C16:0) [cytosol]. 2-Acyl-sn-glycero-3-phosphoglycerol (n-C16:0) transporter via facilitated diffusion (periplasm), encoded by ygeD [ECSP_3788].
- 2-Acyl-sn-glycero-3-phosphoglycerol (n-C16:1) [periplasm] -> 2-Acyl-sn-glycero-3-phosphoglycerol (n-C16:1) [cytosol]. 2-Acyl-sn-glycero-3-phosphoglycerol (n-C16:1) transporter via facilitated diffusion (periplasm), encoded by ygeD [ECSP_3788].
- 2-Acyl-sn-glycero-3-phosphoglycerol (n-C18:0) [periplasm] -> 2-Acyl-sn-glycero-3-phosphoglycerol (n-C18:0) [cytosol]. 2-Acyl-sn-glycero-3-phosphoglycerol (n-C18:0) transporter via facilitated diffusion (periplasm), encoded by ygeD [ECSP_3788].
- 2-Acyl-sn-glycero-3-phosphoglycerol (n-C18:1) [periplasm] -> 2-Acyl-sn-glycero-3-phosphoglycerol (n-C18:1) [cytosol]. 2-Acyl-sn-glycero-3-phosphoglycerol (n-C18:1) transporter via facilitated diffusion (periplasm), encoded by ygeD [ECSP_3788].
- Acetaldehyde [periplasm] <-> Acetaldehyde [cytosol]. Acetaldehyde reversible transport (periplasm), spontaneous (no gene).
- 5-Methylthio-D-ribose [cytosol] + H+ [cytosol] -> 5-Methylthio-D-ribose [periplasm] + H+ [periplasm]. 5-Methylthio-D-ribose transport via proton symport (periplasm), no gene assigned.
- 3-Hydroxypropanoate [cytosol] + H+ [cytosol] -> 3-Hydroxypropanoate [periplasm] + H+ [periplasm]. 3-hydroxypropionate transport via proton symport (periplasm), no gene assigned.
- O-Acetyl-L-serine [cytosol] -> O-Acetyl-L-serine [periplasm]. O-Acetyl-L-serine export via facilitated transport, encoded by yfiK [ECSP_3524] or ydeD [ECSP_2018].
- Acetate [periplasm] + H+ [periplasm] <-> Acetate [cytosol] + H+ [cytosol]. Acetate reversible transport via proton symport (periplasm), no gene assigned.
- Acetate [periplasm] + Sodium [periplasm] -> Acetate [cytosol] + Sodium [cytosol]. Na+/Acetate symport (periplasm), encoded by actP [ECSP_5164].
- N-Acetyl-D-glucosamine [periplasm] + Phosphoenolpyruvate [cytosol] -> N-Acetyl-D-glucosamine 6-phosphate [cytosol] + Pyruvate [cytosol]. N-Acetyl-D-glucosamine transport via PEP:Pyr PTS  (periplasm), encoded by (crr [ECSP_3365] and ptsG [ECSP_1402] and ptsH [ECSP_3363] and ptsI [ECSP_3364]) or (nagE [ECSP_0726] and ptsH [ECSP_3363] and ptsI [ECSP_3364]).
- H+ [periplasm] + Pyruvate [periplasm] <-> H+ [cytosol] + Pyruvate [cytosol]. Pyruvate reversible transport via proton symport (periplasm), no gene assigned.
- Adenine [periplasm] + H+ [periplasm] <-> Adenine [cytosol] + H+ [cytosol]. Adenine transport via proton symport (reversible) (periplasm), encoded by yicE [ECSP_4649] or yieG [ECSP_4762].
- D-Alanyl-D-alanine [periplasm] + ATP [cytosol] + H2O [cytosol] -> ADP [cytosol] + D-Alanyl-D-alanine [cytosol] + H+ [cytosol] + Phosphate [cytosol]. D-alanyl-D-alanine (DalaDala) transport via ABC system (periplasm), encoded by (ddpA [ECSP_1972] and ddpB [ECSP_1971] and ddpC [ECSP_1970] and ddpD [ECSP_1969] and ddpF [ECSP_1968]) or (dppA [ECSP_4535] and dppB [ECSP_4534] and dppC [ECSP_4533] and dppD [ECSP_4532] and dppF [ECSP_4531]).
- Adenosine [periplasm] + H+ [periplasm] -> Adenosine [cytosol] + H+ [cytosol]. Adenosine transport in via proton symport (periplasm), encoded by nupG [ECSP_3936] or nupC [ECSP_3342].
- Adenosylcobalamin [periplasm] + ATP [cytosol] + H2O [cytosol] -> Adenosylcobalamin [cytosol] + ADP [cytosol] + H+ [cytosol] + Phosphate [cytosol]. Adenosylcobalamin transport via ABC system (periplasm), encoded by btuC [ECSP_2278] and btuD [ECSP_2276] and btuF [ECSP_0159].
- L-Alanine [periplasm] + ATP [cytosol] + H2O [cytosol] -> ADP [cytosol] + L-Alanine [cytosol] + H+ [cytosol] + Phosphate [cytosol]. L-alanine transport via ABC system (periplasm), encoded by livF [ECSP_4407] and livG [ECSP_4408] and livH [ECSP_4410] and livJ [ECSP_4416] and livM [ECSP_4409].
- L-Alanine [periplasm] + H+ [periplasm] <-> L-Alanine [cytosol] + H+ [cytosol]. L-alanine transport in via proton symport (periplasm), no gene assigned.
- L-Alanine [periplasm] + H+ [periplasm] -> L-Alanine [cytosol] + H+ [cytosol]. L-alanine transport in via proton symport (periplasm), encoded by cycA [ECSP_5310].
- L-Alanine [periplasm] + Sodium [periplasm] -> L-Alanine [cytosol] + Sodium [cytosol]. L-alanine transport in via sodium symport (periplasm), encoded by yaaJ [ECSP_0007].
- N-Acetyl-D-mannosamine [periplasm] + Phosphoenolpyruvate [cytosol] -> N-Acetyl-D-mannosamine 6-phosphate [cytosol] + Pyruvate [cytosol]. N-acetyl-D-mannosamine transport via PTS  (periplasm), encoded by manX [ECSP_2390] and manY [ECSP_2391] and manZ [ECSP_2392] and ptsH [ECSP_3363] and ptsI [ECSP_3364].
- N-Acetylmuramate [periplasm] + Phosphoenolpyruvate [cytosol] -> N-acetylmuramate 6-phosphate [cytosol] + Pyruvate [cytosol]. N-acetylmuramate transport via PEP:Pyr PTS (periplasm), encoded by crr [ECSP_3365] and murP [ECSP_3376] and ptsH [ECSP_3363] and ptsI [ECSP_3364].
- Allantoin [periplasm] + H+ [periplasm] <-> Allantoin [cytosol] + H+ [cytosol]. Allantoin transport in via proton symport (periplasm), encoded by ybbW [ECSP_0585].
- N-Acetylneuraminate [periplasm] + H+ [periplasm] -> N-Acetylneuraminate [cytosol] + H+ [cytosol]. N-acetylneuraminate proton symport (periplasm), encoded by nanT [ECSP_4193].
- 2-Oxoglutarate [periplasm] + H+ [periplasm] <-> 2-Oxoglutarate [cytosol] + H+ [cytosol]. 2-oxoglutarate reversible transport via symport (periplasm), encoded by kgtP [ECSP_3534].
- Aerobactin [periplasm] + ATP [cytosol] + H2O [cytosol] -> ADP [cytosol] + Aerobactin [cytosol] + H+ [cytosol] + Phosphate [cytosol]. Aerobactin transport via ABC system (periplasm), encoded by fhuB [ECSP_0154] and fhuC [ECSP_0152] and fhuD [ECSP_0153].
- Arbutin [periplasm] + Phosphoenolpyruvate [cytosol] -> Arbutin 6-phosphate [cytosol] + Pyruvate [cytosol]. Arbutin transport via PEP:Pyr PTS (periplasm), encoded by ascF [ECSP_3663] and ptsH [ECSP_3363] and ptsI [ECSP_3364].
- L-Aspartate [periplasm] + ATP [cytosol] + H2O [cytosol] -> ADP [cytosol] + L-Aspartate [cytosol] + H+ [cytosol] + Phosphate [cytosol]. L-aspartate transport via ABC system (periplasm) (EC 3.6.3.21), encoded by gltI [ECSP_0707] and gltJ [ECSP_0706] and gltK [ECSP_0705] and gltL [ECSP_0704].
- L-Aspartate [periplasm] + H+ [periplasm] <-> L-Aspartate [cytosol] + H+ [cytosol]. L-aspartate transport in via proton symport (periplasm), no gene assigned.
- L-Aspartate [periplasm] + 2 H+ [periplasm] -> L-Aspartate [cytosol] + 2 H+ [cytosol]. Aspartate transport via proton symport (2 H) (periplasm), encoded by dctA [ECSP_4518].
- L-Aspartate [periplasm] + 3 H+ [periplasm] -> L-Aspartate [cytosol] + 3 H+ [cytosol]. L-asparate transport via proton symport (3 H) (periplasm), encoded by dcuA [ECSP_5238] or dcuB [ECSP_5222].
- L-Aspartate [periplasm] + H+ [periplasm] -> L-Aspartate [cytosol] + H+ [cytosol]. L-aspartate transport in via proton symport (periplasm), encoded by gltP [ECSP_5174].
- L-Ascorbate [periplasm] + Phosphoenolpyruvate [cytosol] -> L-ascorbate-6-phosphate [cytosol] + Pyruvate [cytosol]. L-ascorbate transport via PEP:Pyr PTS (periplasm), encoded by ptsH [ECSP_3363] and ptsI [ECSP_3364] and ulaC [ECSP_5295] and ulaB [ECSP_5294] and ulaA [ECSP_5293].
- L-Asparagine [periplasm] + ATP [cytosol] + H2O [cytosol] -> ADP [cytosol] + L-Asparagine [cytosol] + H+ [cytosol] + Phosphate [cytosol]. L-asparagine transport via ABC system (periplasm), no gene assigned.
- L-Asparagine [periplasm] + H+ [periplasm] <-> L-Asparagine [cytosol] + H+ [cytosol]. L-asparagine reversible transport via proton symport (periplasm), encoded by ansP [ECSP_1934].
- Beta-Alanine [periplasm] + H+ [periplasm] -> Beta-Alanine [cytosol] + H+ [cytosol]. Beta-alanine transport in via proton symport (periplasm), encoded by cycA [ECSP_5310].
- Arsenite [cytosol] + ATP [cytosol] + H2O [cytosol] -> ADP [cytosol] + Arsenite [periplasm] + H+ [cytosol] + Phosphate [cytosol]. Arsenite efflux via ATP hydrolysis (periplasm) (EC 3.6.3.16), encoded by arsB [ECSP_4482].
- Biotin [periplasm] + H+ [periplasm] -> Biotin [cytosol] + H+ [cytosol]. Biotin transport via proton symport (periplasm), no gene assigned.
- ATP [cytosol] + Butanesulfonate [periplasm] + H2O [cytosol] -> ADP [cytosol] + Butanesulfonate [cytosol] + H+ [cytosol] + Phosphate [cytosol]. Butanesulfonate transport via ABC system (periplasm), encoded by (ssuA [ECSP_1041] and ssuB [ECSP_1038] and ssuC [ECSP_1039]) or (tauA [ECSP_0428] and tauB [ECSP_0429] and tauC [ECSP_0430]).
- ATP [cytosol] + Cobinamide [periplasm] + H2O [cytosol] -> ADP [cytosol] + Cobinamide [cytosol] + H+ [cytosol] + Phosphate [cytosol]. Cobinamide transport via ABC system (uptake, periplasm) (EC 3.6.3.33), encoded by btuC [ECSP_2278] and btuD [ECSP_2276] and btuF [ECSP_0159].
- ATP [cytosol] + Cob(I)alamin [periplasm] + H2O [cytosol] -> ADP [cytosol] + Cob(I)alamin [cytosol] + H+ [cytosol] + Phosphate [cytosol]. Cob(1)alamin transport via ABC system (periplasm) (EC 3.6.3.33), encoded by btuC [ECSP_2278] and btuD [ECSP_2276] and btuF [ECSP_0159].
- ATP [cytosol] + Cys Gly [periplasm] + H2O [cytosol] -> ADP [cytosol] + Cys Gly [cytosol] + H+ [cytosol] + Phosphate [cytosol]. L-Cysteinylglycine (Cys-Gly) transport via ABC system (periplasm), encoded by dppA [ECSP_4535] and dppB [ECSP_4534] and dppC [ECSP_4533] and dppD [ECSP_4532] and dppF [ECSP_4531].
- ATP [cytosol] + Choline [periplasm] + H2O [cytosol] -> ADP [cytosol] + Choline [cytosol] + H+ [cytosol] + Phosphate [cytosol]. Choline transport via ABC system (periplasm), encoded by yehW [ECSP_3000] and yehX [ECSP_3001] and yehY [ECSP_3002] and yehZ [ECSP_3003].
- Choline [periplasm] + H+ [periplasm] -> Choline [cytosol] + H+ [cytosol]. Choline transport via proton symport (periplasm), encoded by betT [ECSP_0369] or yeaV [ECSP_2373].
- N,N'-diacetylchitobiose [periplasm] + Phosphoenolpyruvate [cytosol] -> Diacetylchitobiose-6-phosphate [cytosol] + Pyruvate [cytosol]. Chitobiose transport via PEP:Pyr PTS (periplasm), encoded by ptsI [ECSP_3364].
- ATP [cytosol] + Coprogen [periplasm] + H2O [cytosol] -> ADP [cytosol] + Coprogen [cytosol] + H+ [cytosol] + Phosphate [cytosol]. Coprogen transport via ABC system (periplasm), encoded by fhuB [ECSP_0154] and fhuC [ECSP_0152] and fhuD [ECSP_0153].
- ATP [cytosol] + D-Cysteine [periplasm] + H2O [cytosol] -> ADP [cytosol] + D-Cysteine [cytosol] + H+ [cytosol] + Phosphate [cytosol]. D-cysteine uptake via ABC system (periplasm), no gene assigned.
- CO2 [periplasm] <-> CO2 [cytosol]. CO2 transporter via diffusion (periplasm), spontaneous (no gene).
- ATP [cytosol] + L-Carnitine [periplasm] + H2O [cytosol] -> ADP [cytosol] + L-Carnitine [cytosol] + H+ [cytosol] + Phosphate [cytosol]. L-carnitine transport via ABC system (periplasm), encoded by proV [ECSP_3625] and proW [ECSP_3626] and proX [ECSP_3627].
- L-Carnitine [periplasm] + H+ [periplasm] <-> L-Carnitine [cytosol] + H+ [cytosol]. L-carnitine outward transport (H+ antiport), encoded by proP [ECSP_5210].
- 2-Dehydro-3-deoxy-D-gluconate [periplasm] + H+ [periplasm] <-> 2-Dehydro-3-deoxy-D-gluconate [cytosol] + H+ [cytosol]. 2-dehydro-3-deoxy-D-gluconate transport via proton symport, reversible (periplasm), encoded by kdgT [ECSP_4972].
- L-Carnitine [periplasm] + Gamma-butyrobetaine [cytosol] -> L-Carnitine [cytosol] + Gamma-butyrobetaine [periplasm]. Carnitine/butyrobetaine antiporter (periplasm), encoded by caiT [ECSP_0043].
- Cytosine [periplasm] + H+ [periplasm] -> Cytosine [cytosol] + H+ [cytosol]. Cytosine transport in via proton symport (periplasm), encoded by codB [ECSP_0398].
- Deoxyguanosine [periplasm] + H+ [periplasm] -> Deoxyguanosine [cytosol] + H+ [cytosol]. Deoxyguanosine transport in via proton symport (periplasm), encoded by nupG [ECSP_3936].
- ATP [cytosol] + Crotonobetaine [periplasm] + H2O [cytosol] -> ADP [cytosol] + Crotonobetaine [cytosol] + H+ [cytosol] + Phosphate [cytosol]. Crotonobetaine transport via ABC system (periplasm), encoded by proV [ECSP_3625] and proW [ECSP_3626] and proX [ECSP_3627].
- Crotonobetaine [periplasm] + H+ [periplasm] <-> Crotonobetaine [cytosol] + H+ [cytosol]. Cronobetaine outward transport (H+ antiport), encoded by proP [ECSP_5210].
- Dihydroxyacetone [periplasm] <-> Dihydroxyacetone [cytosol]. Dihydroxyacetone transport via facilitated diffusion (periplasm), no gene assigned.
- Cyanate [periplasm] + H+ [periplasm] -> Cyanate [cytosol] + H+ [cytosol]. Cyanate transport via proton symport (periplasm), encoded by cynX [ECSP_0403].
- Deoxyinosine [periplasm] + H+ [periplasm] -> Deoxyinosine [cytosol] + H+ [cytosol]. Deoxyinosine transport in via proton symport (periplasm), encoded by nupG [ECSP_3936].
- H+ [periplasm] + D-Serine [periplasm] -> H+ [cytosol] + D-Serine [cytosol]. D-serine transport in via proton symport (periplasm), encoded by cycA [ECSP_5310].
- Cytidine [periplasm] + H+ [periplasm] -> Cytidine [cytosol] + H+ [cytosol]. Cytidine transport in via proton symport (periplasm), encoded by nupC [ECSP_3342] or nupG [ECSP_3936].
- Dimethyl sulfoxide [periplasm] <-> Dimethyl sulfoxide [cytosol]. Dimethyl sulfoxide transport via diffusion (periplasm), spontaneous (no gene).
- Deoxyuridine [periplasm] + H+ [periplasm] -> Deoxyuridine [cytosol] + H+ [cytosol]. Deoxyuridine transport in via proton symport (periplasm), encoded by nupG [ECSP_3936] or nupC [ECSP_3342].
- Formaldehyde [periplasm] <-> Formaldehyde [cytosol]. Formaldehyde transport via diffusion (periplasm), spontaneous (no gene).
- H+ [periplasm] + D-Lactate [periplasm] <-> H+ [cytosol] + D-Lactate [cytosol]. D-lactate transport via proton symport (periplasm), encoded by lldP [ECSP_4600].
- Ethanolamine [periplasm] + H+ [periplasm] -> Ethanolamine [cytosol] + H+ [cytosol]. Ethanolamine transport in via proton symport, no gene assigned.
- ATP [cytosol] + Ethanesulfonate [periplasm] + H2O [cytosol] -> ADP [cytosol] + Ethanesulfonate [cytosol] + H+ [cytosol] + Phosphate [cytosol]. Ethanesulfonate transport via ABC system (periplasm), encoded by ssuA [ECSP_1041] and ssuB [ECSP_1038] and ssuC [ECSP_1039].
- Deoxyadenosine [periplasm] + H+ [periplasm] -> Deoxyadenosine [cytosol] + H+ [cytosol]. Deoxyadenosine transport in via proton symport (periplasm), encoded by nupG [ECSP_3936] or nupC [ECSP_3342].
- Ethanol [periplasm] <-> Ethanol [cytosol]. Ethanol reversible transport via diffusion (periplasm), spontaneous (no gene).
- D-Fructose 6-phosphate [periplasm] + 2 Phosphate [cytosol] -> D-Fructose 6-phosphate [cytosol] + 2 Phosphate [periplasm]. Fructose-6-phosphate transport via phosphate antiport (periplasm), encoded by uhpT [ECSP_4715].
- D-Alanine [periplasm] + H+ [periplasm] -> D-Alanine [cytosol] + H+ [cytosol]. D-alanine transport in via proton symport (periplasm), encoded by cycA [ECSP_5310].
- Fructoselysine [periplasm] + H+ [periplasm] -> Fructoselysine [cytosol] + H+ [cytosol]. Fructoselysine transport via proton symport (periplasm), encoded by frlA [ECSP_4328].
- D-Fructuronate [periplasm] + H+ [periplasm] <-> D-Fructuronate [cytosol] + H+ [cytosol]. D-fructuronate transport via proton symport, reversible (periplasm), encoded by gntP [ECSP_5405].
- Meso-2,6-Diaminoheptanedioate [periplasm] + ATP [cytosol] + H2O [cytosol] -> Meso-2,6-Diaminoheptanedioate [cytosol] + ADP [cytosol] + H+ [cytosol] + Phosphate [cytosol]. M-diaminopimelic acid ABC transport (periplasm), no gene assigned.
- D-Fructose [periplasm] + Phosphoenolpyruvate [cytosol] -> D-Fructose 6-phosphate [cytosol] + Pyruvate [cytosol]. Fructose transport via PEP:Pyr PTS (f6p generating) (periplasm), encoded by manX [ECSP_2390] and manY [ECSP_2391] and manZ [ECSP_2392] and ptsH [ECSP_3363] and ptsI [ECSP_3364].
- D-Fructose [periplasm] + Phosphoenolpyruvate [cytosol] -> D-Fructose 1-phosphate [cytosol] + Pyruvate [cytosol]. D-fructose transport via PEP:Pyr PTS (periplasm), encoded by fruA [ECSP_3045] and fruB [ECSP_3047] and ptsH [ECSP_3363] and ptsI [ECSP_3364].
- Enterochelin [cytosol] + H+ [periplasm] -> Enterochelin [periplasm] + H+ [cytosol]. Enterochelin transport (secretion), encoded by ybdA [ECSP_0645].
- L-Fucose [periplasm] + H+ [periplasm] <-> L-Fucose [cytosol] + H+ [cytosol]. L-fucose transport via proton symport (periplasm), encoded by fucP [ECSP_3753].
- Fumarate [periplasm] + 2 H+ [periplasm] -> Fumarate [cytosol] + 2 H+ [cytosol]. Fumarate transport via proton symport (2 H) (periplasm), encoded by dctA [ECSP_4518].
- Fumarate [periplasm] + 3 H+ [periplasm] -> Fumarate [cytosol] + 3 H+ [cytosol]. Fumarate transport via proton symport (3 H) (periplasm), encoded by dcuA [ECSP_5238] or dcuB [ECSP_5222] or dcuC [ECSP_0675].
- ATP [cytosol] + Sn-Glycero-3-phosphocholine [periplasm] + H2O [cytosol] -> ADP [cytosol] + Sn-Glycero-3-phosphocholine [cytosol] + H+ [cytosol] + Phosphate [cytosol]. Sn-glycerol-3-phosphocholine transport via ABC system (periplasm), encoded by ugpA [ECSP_4404] and ugpB [ECSP_4405] and ugpC [ECSP_4402] and ugpE [ECSP_4403].
- ATP [cytosol] + Sn-Glycero-3-phosphoethanolamine [periplasm] + H2O [cytosol] -> ADP [cytosol] + Sn-Glycero-3-phosphoethanolamine [cytosol] + H+ [cytosol] + Phosphate [cytosol]. Sn-glycerol-3-phosphoethanolamine transport via ABC system (periplasm), encoded by ugpA [ECSP_4404] and ugpB [ECSP_4405] and ugpC [ECSP_4402] and ugpE [ECSP_4403].
- ATP [cytosol] + Glycerophosphoglycerol [periplasm] + H2O [cytosol] -> ADP [cytosol] + Glycerophosphoglycerol [cytosol] + H+ [cytosol] + Phosphate [cytosol]. Sn-glycerol-3-phosphoglycerol transport via ABC system (periplasm), encoded by ugpA [ECSP_4404] and ugpB [ECSP_4405] and ugpC [ECSP_4402] and ugpE [ECSP_4403].
- D-Glucosamine [periplasm] + Phosphoenolpyruvate [cytosol] -> D-Glucosamine 6-phosphate [cytosol] + Pyruvate [cytosol]. D-glucosamine transport via PEP:Pyr PTS (periplasm), encoded by manX [ECSP_2390] and manY [ECSP_2391] and manZ [ECSP_2392] and ptsH [ECSP_3363] and ptsI [ECSP_3364].
- ATP [cytosol] + Sn-Glycero-3-phospho-1-inositol [periplasm] + H2O [cytosol] -> ADP [cytosol] + Sn-Glycero-3-phospho-1-inositol [cytosol] + H+ [cytosol] + Phosphate [cytosol]. Sn-glycerol-3-phosphoethanolamine transport via ABC system (periplasm), encoded by ugpA [ECSP_4404] and ugpB [ECSP_4405] and ugpC [ECSP_4402] and ugpE [ECSP_4403].
- ATP [cytosol] + Glycerophosphoserine [periplasm] + H2O [cytosol] -> ADP [cytosol] + Glycerophosphoserine [cytosol] + H+ [cytosol] + Phosphate [cytosol]. Sn-glycerol-3-phosphoserine transport via ABC system (periplasm), encoded by ugpA [ECSP_4404] and ugpB [ECSP_4405] and ugpC [ECSP_4402] and ugpE [ECSP_4403].
- D-Glucose 6-phosphate [periplasm] + 2 Phosphate [cytosol] -> D-Glucose 6-phosphate [cytosol] + 2 Phosphate [periplasm]. Glucose-6-phosphate transport via phosphate antiport (periplasm), encoded by uhpT [ECSP_4715].
- L-Galactonate [periplasm] + H+ [periplasm] -> L-Galactonate [cytosol] + H+ [cytosol]. L-galactonate transport via proton symport (periplasm), encoded by yjiZ [ECSP_5439].
- D-Galactonate [periplasm] + H+ [periplasm] -> D-Galactonate [cytosol] + H+ [cytosol]. D-galactonate transport via proton symport (periplasm), encoded by dgoT.
- D-Gluconate [periplasm] + H+ [periplasm] <-> D-Gluconate [cytosol] + H+ [cytosol]. D-gluconate transport via proton symport, reversible (periplasm), encoded by gntP [ECSP_5405] or gntU [ECSP_4391] or gntT [ECSP_4365].
- D-Galactarate [periplasm] + H+ [periplasm] <-> D-Galactarate [cytosol] + H+ [cytosol]. D-galactarte transport via proton symport, reversible (periplasm), encoded by gudP [ECSP_3741] or garP [ECSP_4098].
- Galactitol [periplasm] + Phosphoenolpyruvate [cytosol] -> Galactitol 1-phosphate [cytosol] + Pyruvate [cytosol]. Galactitol transport via PEP:Pyr PTS (periplasm), encoded by gatA [ECSP_2889] and gatB [ECSP_2888] and gatC [ECSP_2887] and ptsH [ECSP_3363] and ptsI [ECSP_3364].
- D-Galacturonate [periplasm] + H+ [periplasm] <-> D-Galacturonate [cytosol] + H+ [cytosol]. D-galacturonate transport via proton symport, reversible (periplasm), encoded by exuT [ECSP_4067].
- D-Glucarate [periplasm] + H+ [periplasm] <-> D-Glucarate [cytosol] + H+ [cytosol]. D-glucarate transport via proton symport, reversible (periplasm), encoded by garP [ECSP_4098] or gudP [ECSP_3741].
- D-Glucuronate [periplasm] + H+ [periplasm] <-> D-Glucuronate [cytosol] + H+ [cytosol]. D-glucuronate transport via proton symport, reversible (periplasm), encoded by kdgT [ECSP_4972] or exuT [ECSP_4067].
- ATP [cytosol] + D-Galactose [periplasm] + H2O [cytosol] -> ADP [cytosol] + D-Galactose [cytosol] + H+ [cytosol] + Phosphate [cytosol]. D-galactose transport via ABC system (periplasm) (EC 3.6.3.17), encoded by (mglA [ECSP_3027] and mglB [ECSP_3028] and mglC [ECSP_3026]) or (yjfF [ECSP_5331] and ytfQ [ECSP_5328] and ytfR [ECSP_5329] and ytfT [ECSP_5330]).
- D-Galactose [periplasm] + H+ [periplasm] -> D-Galactose [cytosol] + H+ [cytosol]. D-galactose transport in via proton symport (periplasm), encoded by galP [ECSP_3914].
- D-Glucosamine 6-phosphate [periplasm] + 2 Phosphate [cytosol] -> D-Glucosamine 6-phosphate [cytosol] + 2 Phosphate [periplasm]. D-Glucosamine 6-phosphate transport via phosphate antiport (periplasm), encoded by uhpT [ECSP_4715].
- ATP [cytosol] + D-Glucose [periplasm] + H2O [cytosol] -> ADP [cytosol] + D-Glucose [cytosol] + H+ [cytosol] + Phosphate [cytosol]. D-glucose transport via ABC system (periplasm) (EC 3.6.3.17), encoded by mglA [ECSP_3027] and mglB [ECSP_3028] and mglC [ECSP_3026].
- D-Glucose [periplasm] + Phosphoenolpyruvate [cytosol] -> D-Glucose 6-phosphate [cytosol] + Pyruvate [cytosol]. D-glucose transport via PEP:Pyr PTS (periplasm), encoded by (crr [ECSP_3365] and malX [ECSP_2185] and ptsH [ECSP_3363] and ptsI [ECSP_3364]) or (crr [ECSP_3365] and ptsG [ECSP_1402] and ptsH [ECSP_3363] and ptsI [ECSP_3364]) or (manX [ECSP_2390] and manY [ECSP_2391] and manZ [ECSP_2392] and ptsH [ECSP_3363] and ptsI [ECSP_3364]).
- D-Glucose [periplasm] + H+ [periplasm] -> D-Glucose [cytosol] + H+ [cytosol]. D-glucose transport in via proton symport (periplasm), encoded by galP [ECSP_3914].
- ATP [cytosol] + L-Glutamate [periplasm] + H2O [cytosol] -> ADP [cytosol] + L-Glutamate [cytosol] + H+ [cytosol] + Phosphate [cytosol]. L-glutamate transport via ABC system (periplasm) (EC 3.6.3.21), encoded by gltI [ECSP_0707] and gltJ [ECSP_0706] and gltK [ECSP_0705] and gltL [ECSP_0704].
- L-Glutamate [periplasm] + H+ [periplasm] <-> L-Glutamate [cytosol] + H+ [cytosol]. L-glutamate transport via proton symport, reversible (periplasm), encoded by gltP [ECSP_5174].
- 4-Aminobutanoate [cytosol] + L-Glutamate [periplasm] <-> 4-Aminobutanoate [periplasm] + L-Glutamate [cytosol]. 4-aminobutyrate/glutamate antiport (periplasm), encoded by gadC [ECSP_1977].
- 4-Aminobutanoate [periplasm] + H+ [periplasm] -> 4-Aminobutanoate [cytosol] + H+ [cytosol]. 4-aminobutyrate transport in via proton symport (periplasm), encoded by gabP [ECSP_3608].
- Deoxycytidine [periplasm] + H+ [periplasm] -> Deoxycytidine [cytosol] + H+ [cytosol]. Deoxycytidine transport in via proton symport (periplasm), encoded by nupC [ECSP_3342] or nupG [ECSP_3936].
- L-Glutamate [periplasm] + Sodium [periplasm] -> L-Glutamate [cytosol] + Sodium [cytosol]. Na+/glutamate symport (periplasm), encoded by gltS [ECSP_4648].
- ATP [cytosol] + L-Glutamine [periplasm] + H2O [cytosol] -> ADP [cytosol] + L-Glutamine [cytosol] + H+ [cytosol] + Phosphate [cytosol]. L-glutamine transport via ABC system (periplasm) (EC 3.6.3.21), encoded by glnH [ECSP_0908] and glnP [ECSP_0907] and glnQ [ECSP_0906].
- D-Glyceraldehyde [periplasm] <-> D-Glyceraldehyde [cytosol]. Glyceraldehyde facilitated diffusion (periplasm), encoded by glpF [ECSP_4990].
- ATP [cytosol] + Glycine betaine [periplasm] + H2O [cytosol] -> ADP [cytosol] + Glycine betaine [cytosol] + H+ [cytosol] + Phosphate [cytosol]. Glycine betaine transport via ABC system (periplasm), encoded by yehW [ECSP_3000] and yehX [ECSP_3001] and yehY [ECSP_3002] and yehZ [ECSP_3003].
- Glycine betaine [periplasm] + H+ [periplasm] -> Glycine betaine [cytosol] + H+ [cytosol]. Glycine betaine transport via proton symport (periplasm), encoded by yeaV [ECSP_2373] or proP [ECSP_5210].
- ATP [cytosol] + Glycerol 2-phosphate [periplasm] + H2O [cytosol] -> ADP [cytosol] + Glycerol 2-phosphate [cytosol] + H+ [cytosol] + Phosphate [cytosol]. Sn-Glycerol 2-phosphate transport via ABC system (periplasm), encoded by ugpA [ECSP_4404] and ugpB [ECSP_4405] and ugpC [ECSP_4402] and ugpE [ECSP_4403].
- ATP [cytosol] + Glycerol 3-phosphate [periplasm] + H2O [cytosol] -> ADP [cytosol] + Glycerol 3-phosphate [cytosol] + H+ [cytosol] + Phosphate [cytosol]. Sn-Glycerol 3-phosphate transport via ABC system (periplasm) (EC 3.6.3.20), encoded by ugpA [ECSP_4404] and ugpB [ECSP_4405] and ugpC [ECSP_4402] and ugpE [ECSP_4403].
- Glycerol 3-phosphate [periplasm] + Phosphate [cytosol] -> Glycerol 3-phosphate [cytosol] + Phosphate [periplasm]. Glycerol-3-phosphate : phosphate antiporter (periplasm), encoded by glpT [ECSP_3115].
- (R)-Glycerate [periplasm] + H+ [periplasm] <-> (R)-Glycerate [cytosol] + H+ [cytosol]. D-glycerate transport via proton symport, reversible (periplasm), encoded by gudP [ECSP_3741] or garP [ECSP_4098].
- Guanosine [periplasm] + H+ [periplasm] -> Guanosine [cytosol] + H+ [cytosol]. Guanosine transport in via proton symport (periplasm), encoded by nupG [ECSP_3936].
- Glycolate [periplasm] + H+ [periplasm] <-> Glycolate [cytosol] + H+ [cytosol]. Glycolate transport via proton symport, reversible (periplasm), encoded by lldP [ECSP_4600].
- Glycolate [periplasm] + Sodium [periplasm] -> Glycolate [cytosol] + Sodium [cytosol]. Glycolate transport via sodium symport (periplasm), encoded by actP [ECSP_5164].
- Glycerol [cytosol] <-> Glycerol [periplasm]. Glycerol transport via channel (periplasm), encoded by glpF [ECSP_4990] (can also be spontaneous).
- Glycine [periplasm] + H+ [periplasm] -> Glycine [cytosol] + H+ [cytosol]. Glycine transport in via proton symport (periplasm), encoded by cycA [ECSP_5310] or yeaV [ECSP_2373].
- Glycine [periplasm] + H+ [periplasm] <-> Glycine [cytosol] + H+ [cytosol]. Glycine transport in via proton symport (periplasm), no gene assigned.
- Glycine [periplasm] + Sodium [periplasm] -> Glycine [cytosol] + Sodium [cytosol]. Glycine transport in via sodium symport (periplasm), encoded by yaaJ [ECSP_0007].
- Guanine [periplasm] + H+ [periplasm] -> Guanine [cytosol] + H+ [cytosol]. Guanine transport in via proton symport (periplasm), encoded by yicE [ECSP_4649].
- Guanine [periplasm] <-> Guanine [cytosol]. Guanine transport via diffusion (periplasm), no gene assigned.
- H2O [periplasm] <-> H2O [cytosol]. H2O transport via diffusion (periplasm), encoded by aqpZ [ECSP_0980] (can also be spontaneous).
- Hydrogen sulfide [cytosol] -> Hydrogen sulfide [periplasm]. H2s transport (periplasm), spontaneous (no gene).
- Hydrogen [periplasm] <-> Hydrogen [cytosol]. Hydrogen transport diffusion (periplasm), spontaneous (no gene).
- ATP [cytosol] + H2O [cytosol] + L-Histidine [periplasm] -> ADP [cytosol] + H+ [cytosol] + L-Histidine [cytosol] + Phosphate [cytosol]. L-histidine transport via ABC system (periplasm) (EC 3.6.3.21), encoded by hisJ [ECSP_3184] and hisM [ECSP_3182] and hisP [ECSP_3181] and hisQ [ECSP_3183].
- H+ [periplasm] + L-Histidine [periplasm] <-> H+ [cytosol] + L-Histidine [cytosol]. L-histidine reversible transport via proton symport (periplasm), encoded by aroP [ECSP_0113].
- 3-hydroxycinnamic acid [periplasm] + H+ [periplasm] <-> 3-hydroxycinnamic acid [cytosol] + H+ [cytosol]. 3-hydroxycinnamic acid transport via proton symport, reversible (periplasm), encoded by mhpT [ECSP_0417].
- ATP [cytosol] + H2O [cytosol] + L-Isoleucine [periplasm] -> ADP [cytosol] + H+ [cytosol] + L-Isoleucine [cytosol] + Phosphate [cytosol]. L-isoleucine transport via ABC system (periplasm), encoded by livF [ECSP_4407] and livG [ECSP_4408] and livH [ECSP_4410] and livJ [ECSP_4416] and livM [ECSP_4409].
- H+ [periplasm] + L-Isoleucine [periplasm] <-> H+ [cytosol] + L-Isoleucine [cytosol]. L-isoleucine reversible transport via proton symport (periplasm), encoded by brnQ [ECSP_0465].
- L-alanine-D-glutamate [periplasm] + H+ [periplasm] -> L-alanine-D-glutamate [cytosol] + H+ [cytosol]. L-alanyl-D-glutamate transport in via proton symport (periplasm), encoded by tppB [ECSP_2199] or yhiP [ECSP_4476] or yjdL [ECSP_5230] or ybgH [ECSP_0751].
- L-alanine-L-glutamate [periplasm] + H+ [periplasm] -> L-alanine-L-glutamate [cytosol] + H+ [cytosol]. L-alanyl-L-glutamate transport in via proton symport (periplasm), encoded by tppB [ECSP_2199] or yhiP [ECSP_4476] or yjdL [ECSP_5230] or ybgH [ECSP_0751].
- Myo-Inositol [periplasm] + Sodium [periplasm] -> Myo-Inositol [cytosol] + Sodium [cytosol]. Na+/myo-inositol symporter (periplasm), encoded by yidK [ECSP_4731].
- H+ [periplasm] + Inosine [periplasm] -> H+ [cytosol] + Inosine [cytosol]. Inosine transport in via proton symport (periplasm), encoded by nupG [ECSP_3936].
- H+ [periplasm] + L-Homoserine [cytosol] -> H+ [cytosol] + L-Homoserine [periplasm]. L-homoserineserine efflux via proton symport, encoded by rhtA [ECSP_0911] or rhtB [ECSP_4879].
- ATP [cytosol] + H2O [cytosol] + L-Leucine [periplasm] -> ADP [cytosol] + H+ [cytosol] + L-Leucine [cytosol] + Phosphate [cytosol]. L-leucine transport via ABC system (periplasm), encoded by (livF [ECSP_4407] and livG [ECSP_4408] and livH [ECSP_4410] and livJ [ECSP_4416] and livM [ECSP_4409]) or (livF [ECSP_4407] and livG [ECSP_4408] and livH [ECSP_4410] and livK [ECSP_4411] and livM [ECSP_4409]).

Subsystem: Transport, Inner Membrane